Relations of Homo sapiens FBXO25 in Comparative Toxicogenomics Database, through Pathway Commons
Gene-to-gene relations here were derived automatically, often by joining two papers through a shared chemical. They need not mean that one gene acts on the other.

FBXO25 has its expression controlled by NOG [PMID 27188386].
FBXO25 is affected by 2,3,7,8-tetrachlorodibenzodioxine [PMID 20106945, 21570461, 21632981, 22298810, 26238291]; Arsenic Trioxide [PMID 15894607]; aflatoxin B1 [PMID 27153756]; all-trans-retinoic acid [PMID 15894607]; benzo[a]pyrene [PMID 22228805, 22316170, 26238291, 27901495]; beta-naphthoflavone [PMID 19737606]; bisphenol A [PMID 21786754, 30903817]; cyclosporin A [PMID 20106945, 25562108, 27989131]; dicrotophos [PMID 28302478]; dorsomorphin [PMID 27188386]; doxorubicin [PMID 29803840]; fonofos [PMID 22847954]; gemcitabine [PMID 17039268]; lead(0) [PMID 28903495]; leflunomide [PMID 28988120]; paracetamol [PMID 29067470]; parathion [PMID 22847954]; quercetin [PMID 21632981]; sodium arsenite [PMID 22714537, 34032870]; terbufos [PMID 22847954]; triclosan [PMID 30510588]; valproic acid [PMID 19101580, 23179753, 25979313, 26272509, 27188386, 29154799].